Relations between molecules in a Homo sapiens pathway from PathBank.
The pairs below are inferred automatically from reactions and complexes. Any citations are for those, not for the pair itself.

Found in complexes with one another: CBL, CRK, CRKL, PIK3R1 [PMID 9489702, 9546424, 11071869, 11114738, 11804588].
Found in complexes with one another: GAB2, GRB2, SOS1 [PMID 8112292, 9489702, 9716598, 11071869, 11377828, 11777939 and 6 more].
BAD interacts with BCL2L1 [PMID 7834748, 8929531, 9305851, 9388232, 9389483, 9824152 and 38 more].
CBL interacts with GAB2; GRB2 [PMID 7537740, 7544353, 7592693, 7642581, 7791764, 8083187 and 68 more]; SOS1 [PMID 10025673, 35831314].
CDKN1B interacts with SKP2 [PMID 10559916, 11463388, 11565034, 12042314, 12140288, 12813041 and 29 more].
CRK interacts with GAB2 [PMID 19380743]; GRB2 [PMID 8662907, 8810325, 10962563, 10970810, 11071869, 19380743]; SOS1 [PMID 8810325, 8943292, 11071869, 17474147, 19380743, 25241761 and 3 more].
CRKL interacts with GAB2 [PMID 9660791, 10871282, 11334882, 11466412]; GRB2 [PMID 9461587, 10477741]; SOS1 [PMID 8943292, 9162067, 23397142, 26496610, 32203420, 33961781].
GAB2 interacts with JAK2, STAT5A; PIK3R1 [PMID 9660791, 9885561, 9973481, 10068651, 10849428, 10871282 and 13 more].
GRB2 interacts with JAK2 [PMID 7500025, 8536716, 8950973, 17474147]; PIK3R1 [PMID 7544353, 7642581, 7737969, 7759531, 7791764, 8621719 and 16 more]; STAT5A.
JAK2 interacts with MYC, SOS1; STAT5A [PMID 7925280, 9047382, 9575217, 10770492, 34197875].
MDM2 interacts with TP53 [PMID 1614537, 7686617, 7689721, 7926727, 7935455, 8058315 and 512 more].
MTOR interacts with RPS6KB1 [PMID 10567431, 10971657, 11914378, 12150925, 12150926, 12604610 and 17 more].
PIK3R1 interacts with SOS1 [PMID 11071869, 17474147, 25241761, 35831314].
SOS1 interacts with STAT5A.

Genes (18): BAD, BCL2L1, CBL, CDKN1B, CRK, CRKL, GAB2, GRB2, JAK2, MDM2, MTOR, MYC, PIK3R1, RPS6KB1, SKP2, SOS1, STAT5A, TP53

Pathway: Bafetinib Inhibition of BCR-ABL